(2-cyano-3,12-dioxooleana-1,9-dien-28-oic acid) trifluoroethylamide
Homo sapiens, Comparative Toxicogenomics Database, MeSH C568680

Interactions in context:
- (2-cyano-3,12-dioxooleana-1,9-dien-28-oic acid) trifluoroethylamide affects the localization of and results in increased activity of NFE2L2 protein (PMID 22746536)
